Organism: Chlorobium phaeovibrioides (strain DSM 265 / 1930) (Prosthecochloris vibrioformis (strain DSM 265))

Sub-pathway: CMP-3-deoxy-D-manno-octulosonate from 3-deoxy-D-manno-octulosonate and CTP
Step 1 of 1: 3-deoxy-manno-octulosonate cytidylyltransferase, gene kdsB (Cvib_0404), UniProt A4SD67, EC 2.7.7.38
  3-deoxy-alpha-D-manno-oct-2-ulosonate + CTP = CMP-3-deoxy-beta-D-manno-octulosonate + diphosphate [RHEA:23448]
  Location: Cytoplasm
  Function: Activates KDO (a required 8-carbon sugar) for incorporation into bacterial lipopolysaccharide in Gram-negative bacteria.
  Evidence for the pathway: by sequence model

Pathway: CMP-3-deoxy-D-manno-octulosonate biosynthesis (nucleotide-sugar biosynthesis) in Chlorobium phaeovibrioides (strain DSM 265 / 1930) (Prosthecochloris vibrioformis (strain DSM 265)).
